MNXR142870: Neocasomorphin (1-5) exchange

Reaction: Neocasomorphin (1-5) (MNXM158696) [side 1] = Neocasomorphin (1-5) (MNXM158696) [side 2]
Mass and charge balanced. Transport between compartments.
Compounds:
- Neocasomorphin (1-5) (MNXM158696; biggM:CE4723), C29H40N5O9, charge -1, SMILES CC(C)[C@H]([NH+]=C([O-])[C@H]1CCCN1C(=O)[C@H]([NH3+])CC1=CC=C(O)C=C1)C([O-])=[NH+][C@H](CCC(=O)[O-])C(=O)N1CCC[C@@H]1C(=O)[O-]

The same reaction in each source database:
- BiGG EX_CE4723_e (Neocasomorphin (1-5) exchange): Neocasomorphin (1-5) [model boundary] = Neocasomorphin (1-5) [extracellular]
